Organism: Homo sapiens
Source: OmniPath curated transcription factor targets

Targets, with the resources that list them (2):
- MYC (MYC proto-oncogene, bHLH transcription factor): TRRUST; PMID 17157259
- CCND1 (cyclin D1): TRRUST; PMID 17260016

Transcription factor: SNIP1 (Smad nuclear interacting protein 1)
